Reaction: alpha-D-xylose + H(+) + 4-nitrophenol = 4-nitrophenyl beta-D-xyloside + H2O
Mass and charge balanced.
Compounds:
- alpha-D-xylose (MNXM146363; chebi:28518), C5H10O5, charge 0, SMILES O[C@@H]1[C@@H](O)[C@@H](O)OC[C@H]1O
- H(+) (MNXM1; mnx:PROTON), H, charge 1, SMILES [H+]
- 4-nitrophenol (MNXM526; chebi:57917), C6H4NO3, charge -1, SMILES O=[N+]([O-])C1=CC=C([O-])C=C1
- 4-nitrophenyl beta-D-xyloside (MNXM66248; chebi:90148), C11H13NO7, charge 0, SMILES O=[N+]([O-])C1=CC=C(O[C@@H]2OC[C@@H](O)[C@H](O)[C@H]2O)C=C1
- H2O (WATER; mnx:WATER), H2O, charge 0, SMILES [H]O[H]

The same reaction in each source database:
- SABIO-RK: H2O + p-Nitrophenol alpha-D-xylopyranoside = alpha-D-Xylose + p-Nitrophenol

Names: alpha-D-xyloside xylohydrolase
EC numbers: 3.2.1; 3.2.1.177 (alpha-D-xyloside xylohydrolase)
Source identifiers: SABIO-RK 6559
MetaNetX MNXR132791
